# QRSL1
Organism: Homo sapiens
Identifier: Q9H0R6
Protein name: Glutamyl-tRNA(Gln) amidotransferase subunit A, mitochondrial

Regulation collected from pathway and interaction resources:
1. FOXP3 (Forkhead box protein P3) regulates transcription of QRSL1 [HTRIdb; PMID 20554955]
2. hsa-miR-200b-3p targets the mRNA of QRSL1 [miRTarBase; PMID 22499991]
3. Binding partners, no direction known: GATB [HINT, IntAct; PMID 19805282, 33961781, 28514442]; GATC [DIP, HINT, IntAct; PMID 19805282, 33961781]

Intercellular roles and location: intracellular